2-hydroxy-2-methylpropanoyl-CoA (cpd34902) in ModelSEED biochemistry

formula C25H38N7O18P3S, charge -4, mass 849.593; SMILES CC(C)(O)C(=O)SCCNC(=O)CCNC(=O)[C@H](O)C(C)(C)COP(=O)([O-])OP(=O)([O-])OC[C@H]1O[C@@H](n2cnc3c(N)ncnc32)[C@H](O)[C@@H]1OP(=O)([O-])[O-]; InChIKey FFVUICCDNWZCRC-ZSJPKINUSA-J

Synonyms: 2-hydroxyisobutanoyl-CoA; 2-hydroxyisobutanoyl-coenzyme A(4-); 2-hydroxyisobutyryl-CoA; 2-hydroxyisobutyryl-CoA(4-); 2-hydroxyisobutyryl-coenzyme A(4-)

MetaCyc CPD-19040; ChEBI 131780

Formed in:
- ATP + CoA + 2-hydroxy-2-methylpropanoate <=> PPi + AMP + 2-hydroxy-2-methylpropanoyl-CoA (rxn40616, EC 6.2.1.M4)
Consumed in:
- 2-hydroxy-2-methylpropanoyl-CoA <=> (S)-3-Hydroxybutyryl-CoA (rxn43314, EC 5.4.99.64)
- 2-hydroxy-2-methylpropanoyl-CoA + L-lysyl-[protein] <=> CoA + H+ + N(6)-(2-hydroxyisobutanoyl)-L-lysyl-[protein] (rxn49604)
- 2-hydroxy-2-methylpropanoyl-CoA <=> Acetone + Formyl-CoA (rxn56711)